Reactions of a pathway with the enzymes measured for them
1. p-cyclin_cdc2 <-> p-cyclin + cdc2k
   enzyme (EC ): Opisthokonta cdc2 (P04551)
2. ATP + p-cyclin_cdc2 <-> ADP + p-cyclin_cdc2-p
   non-specific protein-tyrosine kinase (EC 2.7.10.2): Opisthokonta cdc2 (P04551)
3. ATP + cdc2k <-> ADP + cdc2k-P
   non-specific serine/threonine protein kinase (EC 2.7.11.1): Opisthokonta cdc2 (P04551)
4. p-cyclin <-> pool
   enzyme (EC ): Opisthokonta
5. H2O + p-cyclin_cdc2-p <-> Phosphate + p-cyclin_cdc2
   phosphoprotein phosphatase (EC 3.1.3.16): Opisthokonta cdc2 (P04551)
   activators (+): total_cdc2
6. H2O + cdc2k-P <-> Phosphate + cdc2k
   phosphoprotein phosphatase (EC 3.1.3.16): Opisthokonta cdc2 (P04551)
7. cdc2k-P + cyclin <-> p-cyclin_cdc2-p
   enzyme (EC ): Opisthokonta cdc2 (P04551)
8. pool <-> cyclin
   enzyme (EC ): Opisthokonta

Pathway: Cell cycle - yeast (SABIO-RK).